rargb, retinoic acid receptor, gamma b (Danio rerio)
====================================================

Lipid-related gene in the LIPID MAPS Proteome Database (LMP012311). Gene ID 100034753. UniProt A2T928.

Synonyms: RARgamma-B
Function: Receptor for retinoic acid. Retinoic acid receptors bind as heterodimers to their target response elements in response to their ligands, all-trans or 9-cis retinoic acid, and regulate gene expression in various biological processes. The rar/rxr heterodimers bind to the retinoic acid response elements (RARE) composed of tandem 5'-AGGTCA-3' sites known as DR1-DR5 (By similarity). Required for hindbrain development. {ECO:0000250, ECO:0000269 PubMed:18929555}.
Similarity: Belongs to the nuclear hormone receptor family. NR1 subfamily.
Similarity: Contains 1 nuclear receptor DNA-binding domain.
Subcellular Location: Nucleus {ECO:0000255 PROSITE- ProRule:PRU00407}.
Subunit: Heterodimer; with an rxr molecule. Binds DNA preferentially as a rar/rxr heterodimer.
GO function: retinoic acid receptor activity (IEA); sequence-specific DNA binding (IEA); steroid hormone receptor activity (IEA); zinc ion binding (IEA)
GO process: determination of digestive tract left/right asymmetry (IMP); determination of heart left/right asymmetry (IMP); determination of left/right asymmetry in lateral mesoderm (IMP); determination of liver left/right asymmetry (IMP); determination of pancreatic left/right asymmetry (IMP); intrahepatic bile duct development (IMP); negative regulation of BMP signaling pathway (IMP)
GO component: nucleus (IEA)
Domains: Nuclear hormone receptor, ligand-binding; Nuclear hormone receptor, ligand-binding, core; Retinoic acid receptor; Steroid hormone receptor; Zinc finger, NHR/GATA-type; Zinc finger, nuclear hormone receptor-type